MNXR147339: alpha-glucuronidase

Reaction: D-glucuronate + an alcohol = an alpha-D-glucuronoside + H2O
Not balanced or not checked.
Compounds:
- D-glucuronate (MNXM1105765; chebi:58720), C6H9O7, charge -1, SMILES O=C([O-])[C@H]1OC(O)[C@H](O)[C@@H](O)[C@@H]1O
- an alcohol (MNXM730846; metacycM:Alcohols), H4O*, charge 0, SMILES [H]O[*]([H])([H])[H]
- an alpha-D-glucuronoside (MNXM740661; chebi:58899), C6H8O7*, charge -1, SMILES [*]O[C@H]1O[C@H](C(=O)[O-])[C@@H](O)[C@H](O)[C@H]1O
- H2O (WATER; mnx:WATER), H2O, charge 0, SMILES [H]O[H]
EC numbers: 3.2.1.139 (alpha-glucuronidase)

The same reaction in each source database:
- MetaCyc 3.2.1.139-RXN: H2O + an alpha-D-glucuronide => D-glucopyranuronate + an alcohol
